Organism: Homo sapiens
Source: DisGeNet, disease

Members (14):
- ACAN, ATR, CA1, CA3, CDH23, H3-4, HS3ST6, IL27RA, IL4, MDM4, OVGP1, PTPRZ1, TICAM1, TMPRSS3

Category: Bagassosis